Organism: Homo sapiens

Ligands in cell-cell communication lists:
- ERBB3 (Receptor tyrosine-protein kinase erbB-3): listed by HPMR (via LIANA); most lists have ligand and receptor the other way round

Receptor: NRG2
Protein name: Pro-neuregulin-2, membrane-bound isoform